Organism: multiple species (generic pathway)

Steps (the source gives no order; links and order are inferred where one step's product is used by another), forming a cycle whose starting point here is arbitrary:

(1) Truncation
Equation: Prekallikrein => ? + Kallikrein {active}
Catalysed by: FXIIa Zn2+ complex {form 2}
Where:
  Prekallikrein: family of Homo sapiens KLKB1; Macaca mulatta KLKB1; Mus musculus Klkb1; Rattus norvegicus Klkb1
  Kallikrein: family of Homo sapiens KLKB1; Macaca mulatta KLKB1; Mus musculus Klkb1; Rattus norvegicus Klkb1
  FXIIa Zn2+ complex {form 2} = complex of FXIIa {active}, Zn2+
  FXIIa: family of Homo sapiens F12; Bos taurus F12; Macaca mulatta F12; Pan troglodytes F12
Leads to: step 25, step 2, step 4, step 27

(2) Heterodimer association
Equation: Kallikrein {active} + HMWK => Complex (Kallikrein/HMWK)
Where:
  HMWK: family of Homo sapiens KNG1; Bos taurus KNG1; Macaca mulatta KNG1; Mus musculus Kng1; Pan troglodytes KNG1; Rattus norvegicus Kng2l1
  Complex (Kallikrein/HMWK) = complex of Kallikrein {active}, HMWK
Leads to: step 3

(3) Truncation
Equation: Complex (Kallikrein/HMWK) => Kininogen + Bradykinin + Kallikrein {active}
Catalysed by: Complex (Kallikrein/HMWK)
Where:
  Kininogen: family of Homo sapiens KNG1; Bos taurus KNG1; Macaca mulatta KNG1; Mus musculus Kng1; Pan troglodytes KNG1; Rattus norvegicus Kng2l1
  Bradykinin: family of Homo sapiens KNG1; Bos taurus KNG1; Macaca mulatta KNG1; Mus musculus Kng1; Pan troglodytes KNG1; Rattus norvegicus Kng2l1
Leads to: step 25, step 2, step 4, step 27

(4) Truncation
Equation: Zn2+ + FXII => ? + FXIIa Zn2+ complex {form 2}
Catalysed by: Kallikrein {active}
Where:
  FXII: family of Homo sapiens F12; Bos taurus F12; Macaca mulatta F12; Pan troglodytes F12
Leads to: step 1, step 7, step 5

(5) Truncation
Equation: Complex (HMWK/FXI) => ? + FXIa {active} + HMWK
Catalysed by: FXIIa Zn2+ complex {form 2}
Where:
  Complex (HMWK/FXI) = complex of HMWK, FXI
  FXI: family of Homo sapiens F9; Macaca mulatta F9; Mus musculus F11; Pan troglodytes F9; Rattus norvegicus F11
  FXIa: family of Homo sapiens F9; Macaca mulatta F9; Mus musculus F11; Pan troglodytes F9; Rattus norvegicus F11
Leads to: step 6, step 9, step 2

(6) State transition
Equation: FXIa {active} => FXIa
Activated by: PN2 | ZPI | ATiii heparin complex
Where:
  PN2: family of Homo sapiens APP; Gallus gallus APP; Mus musculus App; Rattus norvegicus App
  ZPI: family of Homo sapiens SERPINA10; Macaca mulatta SERPINA10; Mus musculus Serpina10; Pan troglodytes SERPINA10
  ATiii heparin complex = complex of Heparan, ATIII
  ATIII: family of Homo sapiens SERPINC1; Bos taurus SERPINC1; Canis lupus familiaris SERPINC1; Macaca mulatta SERPINC1; Mus musculus Serpinc1; Pan troglodytes SERPINC1; Xenopus tropicalis serpinc1

(7) State transition
Equation: FXIIa Zn2+ complex {form 2} => FXIIa Zn2+ complex {form 1}
Activated by: ATiii heparin complex
Where:
  FXIIa Zn2+ complex {form 1} = complex of Zn2+, FXIIa

(8) Truncation
Equation: Complex (Tissue Factor/PL/ Ca2+) + FVII => ? + Complex (FVIIa/Tissue Factor/ PL/Ca2+) {form 2}
Where:
  Complex (Tissue Factor/PL/ Ca2+) = complex of Ca2+, Tissue Factor, PL
  Tissue Factor: family of Homo sapiens F3; Bos taurus F3; Mus musculus F3; Pan troglodytes F3; Rattus norvegicus F3
  FVII: family of Homo sapiens F7; Bos taurus F7; Danio rerio f7; Mus musculus F7; Pan troglodytes F7
  Complex (FVIIa/Tissue Factor/ PL/Ca2+) {form 2} = complex of Tissue Factor, Ca2+, PL, FVIIa {active}
  FVIIa: family of Homo sapiens F7; Bos taurus F7; Danio rerio f7; Mus musculus F7; Pan troglodytes F7
Leads to: step 34, step 11, step 9, step 41

(9) Truncation
Equation: FIX => ? + FIXa {active}
Catalysed by: FXIa {active} | Complex (FVIIa/Tissue Factor/ PL/Ca2+) {form 2}
Negative regulators: ATiii heparin complex
Where:
  FIX: family of Homo sapiens F9; Bos taurus F9; Canis lupus familiaris F9; Macaca mulatta F9; Mus musculus F9; Pan troglodytes F9
  FIXa: family of Homo sapiens F9; Bos taurus F9; Canis lupus familiaris F9; Macaca mulatta F9; Mus musculus F9; Pan troglodytes F9
Leads to: step 10

(10) Heterodimer association
Equation: FIXa {active} + FVIIIa {active} => Complex (FIXa/Ca2+/ FVIIIa/PL) {active}
Where:
  FVIIIa: family of Homo sapiens F8; Canis lupus familiaris F8; Macaca mulatta F8; Mus musculus F8; Pan troglodytes F8
  Complex (FIXa/Ca2+/ FVIIIa/PL) {active} = complex of Ca2+, FIXa, PL, FVIIIa
Leads to: step 22, step 11

(11) Truncation
Equation: FX => ? + FXa {active}
Catalysed by: Complex (FIXa/Ca2+/ FVIIIa/PL) {active} | Complex (FVIIa/Tissue Factor/ PL/Ca2+) {form 2}
Where:
  FX: family of Homo sapiens F10; Macaca mulatta F10; Mus musculus F10; Ornithorhynchus anatinus F10; Pan troglodytes F10; Rattus norvegicus F10
  FXa: family of Homo sapiens F10; Macaca mulatta F10; Mus musculus F10; Ornithorhynchus anatinus F10; Pan troglodytes F10; Rattus norvegicus F10
Leads to: step 34, step 25, step 12, step 39

(12) Heterodimer association
Equation: FXa {active} + FV {active} => Complex (FXa/FVa/ Ca2+/PL) {active}
Where:
  FV: family of Bos taurus F5; Mus musculus F5
  Complex (FXa/FVa/ Ca2+/PL) {active} = complex of Ca2+, PL, FVa, FXa
  FVa: family of Bos taurus F5; Mus musculus F5
Leads to: step 13, step 23

(13) Truncation
Equation: Prothrombin => ? + Thrombin {active}
Catalysed by: Complex (FXa/FVa/ Ca2+/PL) {active}
Where:
  Prothrombin: family of Homo sapiens F2; Gallus gallus F2; Mus musculus F2; Pan troglodytes F2; Rattus norvegicus F2
  Thrombin: family of Homo sapiens F2; Gallus gallus F2; Mus musculus F2; Pan troglodytes F2; Rattus norvegicus F2
Leads to: step 14, step 15, step 36, step 16, step 30, step 37, step 24, step 38, step 31, step 40

(14) Heterodimer association
Equation: Complex (Thrombomodulin/Ca2+/ PL) + Thrombin {active} => Complex (Thrombomodulin/Thrombin/ Ca2+/PL)
Where:
  Complex (Thrombomodulin/Ca2+/ PL) = complex of Ca2+, Thrombomodulin, PL
  Thrombomodulin: family of Homo sapiens THBD; Mus musculus Thbd; Pan troglodytes THBD; Rattus norvegicus Thbd
  Complex (Thrombomodulin/Thrombin/ Ca2+/PL) = complex of PL, Thrombin {active}, Ca2+, Thrombomodulin
Leads to: step 17, step 18, step 19

(15) Truncation
Equation: Complex (vWF/FVIII) => ? + vWF + FVIIIa {active}
Catalysed by: Thrombin {active}
Where:
  Complex (vWF/FVIII) = complex of FVIII, vWF
  FVIII: family of Homo sapiens F8; Canis lupus familiaris F8; Macaca mulatta F8; Mus musculus F8; Pan troglodytes F8
  vWF: family of Homo sapiens VWF; Canis lupus familiaris VWF; Macaca mulatta VWF; Pan troglodytes VWF
Leads to: step 43, step 10

(16) Heterodimer association
Equation: Complex (Thrombomodulin/Ca2+/ PL) + Thrombin {active} => Complex (Thrombomodulin/Thrombin/ Ca2+/PL)
Leads to: step 17, step 18, step 19

(17) Dissociation
Equation: Complex (PC/EPCR) => EPCR + APC {active}
Catalysed by: Complex (Thrombomodulin/Thrombin/ Ca2+/PL)
Where:
  Complex (PC/EPCR) = complex of EPCR, PC
  EPCR: family of Homo sapiens PROCR; Bos taurus PROCR; Mus musculus Procr; Pan troglodytes PROCR
  PC: family of Homo sapiens PROC; Mus musculus Proc; Pan troglodytes PROC; Rattus norvegicus Proc
  APC: family of Homo sapiens PROC; Mus musculus Proc; Pan troglodytes PROC; Rattus norvegicus Proc
Leads to: step 20, step 21

(18) Truncation
Equation: PC => ? + APC {active}
Catalysed by: Complex (Thrombomodulin/Thrombin/ Ca2+/PL)
Leads to: step 20, step 21

(19) State transition
Equation: PC => APC {active}
Catalysed by: Complex (Thrombomodulin/Thrombin/ Ca2+/PL)
Leads to: step 20, step 21

(20) Heterodimer association
Equation: APC {active} + PS => Complex (PS/APC) {active}
Where:
  PS: family of Homo sapiens PROS1; Bos taurus PROS1; Macaca mulatta PROS1; Mus musculus Pros1; Pan troglodytes PROS1
  Complex (PS/APC) {active} = complex of PS, APC
Leads to: step 22, step 23

(21) Heterodimer association
Equation: APC {active} + PS => Complex (PS/APC) {active}
Leads to: step 22, step 23

(22) Dissociation
Equation: Complex (FIXa/Ca2+/ FVIIIa/PL) {active} => FVIIIa + FIXa {active}
Catalysed by: Complex (PS/APC) {active}
Leads to: step 10

(23) Dissociation
Equation: Complex (FXa/FVa/ Ca2+/PL) {active} => FXa {active} + FVa
Catalysed by: Complex (PS/APC) {active}
Leads to: step 34, step 25, step 12, step 39

(24) State transition
Equation: FV => FV {active}
Catalysed by: Thrombin {active}
Leads to: step 12

(25) State transition
Equation: tPA => tPA {active}
Catalysed by: FXa {active} | Kallikrein {active} | Plasmin {active}
Negative regulators: PAI-2 | PAI-1
Where:
  tPA: family of Homo sapiens PLAT; Macaca mulatta PLAT; Mus musculus Plat; Pan troglodytes PLAT; Rattus norvegicus Plat
  PAI-2: family of Homo sapiens SERPINB2; Macaca mulatta SERPINB2; Mus musculus Serpinb2; Pan troglodytes SERPINB2; Rattus norvegicus Serpinb2
  PAI-1: family of Homo sapiens SERPINE1; Canis lupus familiaris SERPINE1; Macaca mulatta SERPINE1; Mus musculus Serpine1; Pan troglodytes SERPINE1; Rattus norvegicus Serpine1
  Plasmin: family of Homo sapiens PLG; Bos taurus PLG; Macaca mulatta PLG; Mus musculus Plg; Pan troglodytes PLG; Rattus norvegicus Plg
Leads to: step 26

(26) Truncation
Equation: Plasminogen => ? + Plasmin {active}
Catalysed by: uPA {active} | tPA {active}
Where:
  Plasminogen: family of Homo sapiens PLG; Bos taurus PLG; Macaca mulatta PLG; Mus musculus Plg; Pan troglodytes PLG; Rattus norvegicus Plg
  uPA: family of Homo sapiens PLAU; Bos taurus PLAU; Gallus gallus PLAU; Macaca mulatta PLAU; Pan troglodytes PLAU
Leads to: step 25, step 33, step 27, step 29

(27) State transition
Equation: uPA => uPA {active}
Catalysed by: Kallikrein {active} | Plasmin {active}
Negative regulators: PAI-1
Leads to: step 26, step 28

(28) Heterodimer association
Equation: uPA {active} + uPAR => Complex (uPA/uPAR) {active}
Where:
  uPAR: family of Homo sapiens PLAUR, PLAU; Bos taurus PLAU, PLAUR; Gallus gallus PLAU; Macaca mulatta PLAU; Mus musculus Plaur, Plau; Pan troglodytes PLAU
  Complex (uPA/uPAR) {active} = complex of uPA, uPAR

(29) State transition
Equation: Plasmin {active} => Plasmin
Regulated by: alpha2-antiplasmin | alpha2-macroglobulin
Where:
  alpha2-antiplasmin: family of Homo sapiens SERPINF2; Bos taurus SERPINF2; Macaca mulatta SERPINF2; Mus musculus Serpinf2
  alpha2-macroglobulin: family of Mus musculus Pzp2, A2m; Rattus norvegicus A2m

(30) Unknown transition
Equation: Fibrinogen => Fibrin monomer
Catalysed by: Thrombin {active}
Where:
  Fibrinogen: family of Homo sapiens FGG, FGA, FGB; Bos taurus FGG, FGB; Gallus gallus FGA, FGG; Macaca mulatta FGB, FGG; Mus musculus Fgb; Pan troglodytes FGB, FGA, FGG; Rattus norvegicus Fgb, Fga
  Fibrin monomer: family of Homo sapiens FGG, FGA, FGB; Bos taurus FGG, FGB; Gallus gallus FGA, FGG; Macaca mulatta FGB, FGG; Mus musculus Fgb; Pan troglodytes FGB, FGA, FGG; Rattus norvegicus Fgb, Fga
Leads to: step 32

(31) Truncation
Equation: FXIII => ? + FXIIIa {active}
Catalysed by: Thrombin {active}
Where:
  FXIII: family of Homo sapiens F13B; Gallus gallus F13A1; Macaca mulatta F13B; Mus musculus F13a1, F13b; Pan troglodytes F13B; Rattus norvegicus F13a1
  FXIIIa: family of Homo sapiens F13B; Gallus gallus F13A1; Macaca mulatta F13B; Mus musculus F13a1, F13b; Pan troglodytes F13B; Rattus norvegicus F13a1
Leads to: step 32

(32) Unknown transition
Equation: Fibrin monomer => Fibrin polymer cross-linked
Catalysed by: FXIIIa {active}
Where:
  Fibrin polymer cross-linked: family of Homo sapiens FGG, FGA, FGB; Bos taurus FGG, FGB; Gallus gallus FGA, FGG; Macaca mulatta FGB, FGG; Mus musculus Fgb; Pan troglodytes FGB, FGA, FGG; Rattus norvegicus Fgb, Fga
Leads to: step 33

(33) State transition
Equation: Fibrin polymer cross-linked => (degraded)
Catalysed by: Plasmin {active}

(34) Heterodimer association
Equation: FXa {active} + Complex (FVIIa/Tissue Factor/ PL/Ca2+) {form 2} => Complex (Tissue Factor/FVIIa/ PL/Ca2+/ FXa) {active}
Where:
  Complex (Tissue Factor/FVIIa/ PL/Ca2+/ FXa) {active} = complex of Ca2+, Tissue Factor, FXa, FVIIa, PL
Leads to: step 35

(35) Heterodimer association
Equation: TFPI + Complex (Tissue Factor/FVIIa/ PL/Ca2+/ FXa) {active} => Complex (TFPI/Tissue Factor/ FVIIa/FXa/ PL/Ca2+)
Where:
  TFPI: family of Homo sapiens TFPI; Canis lupus familiaris TFPI; Macaca mulatta TFPI; Pan troglodytes TFPI; Rattus norvegicus Tfpi
  Complex (TFPI/Tissue Factor/ FVIIa/FXa/ PL/Ca2+) = complex of FVIIa, Ca2+, Tissue Factor, PL, TFPI, FXa

(36) State transition
Equation: PAR-4 => PAR-4 {active}
Catalysed by: Thrombin {active}
Where:
  PAR-4: family of Homo sapiens F2RL3; Mus musculus F2rl3; Pan troglodytes F2RL3
Leads to: activated platelet response

(37) State transition
Equation: mPAR-3 => mPAR-3 {active}
Catalysed by: Thrombin {active}
Where:
  mPAR-3: family of Mus musculus F2rl2
Leads to: activated platelet response

(38) State transition
Equation: PAR-1 => PAR-1 {active}
Catalysed by: Thrombin {active}
Where:
  PAR-1: family of Homo sapiens F2R; Mus musculus F2r; Pan troglodytes F2R; Rattus norvegicus F2r
Leads to: activated platelet response

(39) Heterodimer association
Equation: FXa {active} + Complex (ZPI/PZ) => Complex (ZPI/PZ/ FXa/Ca2+/ PL)
Where:
  Complex (ZPI/PZ) = complex of PZ, ZPI
  PZ: family of Homo sapiens PROZ; Bos taurus PROZ; Mus musculus Proz; Pan troglodytes PROZ
  Complex (ZPI/PZ/ FXa/Ca2+/ PL) = complex of FXa, Ca2+, ZPI, PZ, PL

(40) State transition
Equation: Thrombin {active} => Thrombin
Activated by: HCII | alpha2-macroglobulin | ATiii heparin complex | alpha1-antitrypsin
Where:
  HCII: family of Gallus gallus SERPIND1; Mus musculus Serpind1; Rattus norvegicus Serpind1
  alpha1-antitrypsin: family of Homo sapiens SERPINA1; Bos taurus SERPINA1; Macaca mulatta SERPINA1; Pan troglodytes SERPINA1; Rattus norvegicus Serpina1

(41) State transition
Equation: Complex (FVIIa/Tissue Factor/ PL/Ca2+) {form 2} => Complex (FVIIa/Tissue Factor/ PL/Ca2+) {form 1}
Activated by: ATiii heparin complex
Where:
  Complex (FVIIa/Tissue Factor/ PL/Ca2+) {form 1} = complex of FVIIa, PL, Tissue Factor, Ca2+

(42) Heterodimer association
Equation: Complex (GP V/GP IX) + GP 1bbeta => Complex (GP IX/GP 1bbeta/ GP Ibalpha/GP V)
Where:
  Complex (GP V/GP IX) = complex of GP V, GP IX
  GP V: family of Homo sapiens GP5; Mus musculus Gp5; Rattus norvegicus Gp5
  GP IX: family of Homo sapiens GP9; Mus musculus Gp9; Pan troglodytes GP9; Rattus norvegicus Gp9
  GP 1bbeta: family of Homo sapiens GP1BB; Mus musculus Gp1bb; Pan troglodytes GP1BB; Rattus norvegicus Gp1bb
  Complex (GP IX/GP 1bbeta/ GP Ibalpha/GP V) = complex of GP V, GP IX, GP 1bbeta, GP Ibalpha
  GP Ibalpha: family of Homo sapiens GP1BA; Mus musculus Gp1ba; Pan troglodytes GP1BA
Leads to: step 43

(43) Heterodimer association
Equation: Complex (GP IX/GP 1bbeta/ GP Ibalpha/GP V) + vWF => Complex (GP IX/GP V/ GP 1bbeta/GP Ibalpha/ vWF)
Where:
  Complex (GP IX/GP V/ GP 1bbeta/GP Ibalpha/ vWF) = complex of GP 1bbeta, GP Ibalpha, vWF, GP V, GP IX
Leads to: activated platelet response

(44) Heterodimer association
Equation: Complex (GP IIb/GP IIIa) + Fibrinogen => Complex (GP IIIa/GP IIb/ Fibrinogen)
Where:
  Complex (GP IIb/GP IIIa) = complex of GP IIb, GP IIIa
  GP IIb: family of Homo sapiens ITGA2B; Macaca mulatta ITGA2B; Pan troglodytes ITGA2B; Rattus norvegicus Itga2b
  GP IIIa: family of Bos taurus ITGB3; Canis lupus familiaris ITGB3; Gallus gallus ITGB3; Macaca mulatta ITGB3; Mus musculus Itgb3
  Complex (GP IIIa/GP IIb/ Fibrinogen) = complex of Fibrinogen, GP IIIa, GP IIb
Leads to: activated platelet response

Participating genes (38): APP, F10, F12, F13B, F2, F2R, F2RL3, F3, F7, F8, F9, FGA, FGB, FGG, GP1BA, GP1BB, GP5, GP9, ITGA2B, KLKB1, KNG1, PLAT, PLAU, PLAUR, PLG, PROC, PROCR, PROS1, PROZ, SERPINA1, SERPINA10, SERPINB2, SERPINC1, SERPINE1, SERPINF2, TFPI, THBD, VWF

Name of the pathway: Blood coagulation
PANTHER Pathway P00011

Outcomes:
- activated platelet response: activated by: PAR-4 {active}
- activated platelet response: activated by: Complex (GP IIIa/GP IIb/ Fibrinogen)
- activated platelet response: activated by: Complex (GP IX/GP V/ GP 1bbeta/GP Ibalpha/ vWF)
- activated platelet response: activated by: mPAR-3 {active}
- activated platelet response: activated by: PAR-1 {active}

The blood coagulation cascade and fibrinolytic pathway.
Medline=10856975
Medline=12871284
Reference: Loscalzo J., Schafer A.I. (ed). Thrombosis and Hemorrhage (Third Edition). Lippincott Williams & Wilkins (2003).
PMID: 10856975
PMID: 12871284